Curated chemical-gene interactions, Comparative Toxicogenomics Database
Organism: Lumbricus rubellus

The compound results in decreased expression of mRNA:
- COX3, FTH1, PPP3R1, RAD51, SCP2, USP16, XPA (PMID 18522720)

The compound results in increased expression of mRNA:
- CYP2R1, GSTA4, KRTAP10-6, MT-2B, TPM3 (PMID 18522720)
- MT2A (PMID 12944175)

The compound affects the expression of mRNA:
- CYTB, ND2 (PMID 18522720)

The compound results in increased expression of protein:
- MT2 (PMID 15862398)

Compound: Cadmium (MeSH D002104)
